far1, fatty acyl CoA reductase 1 (Danio rerio)

Lipid-related gene in the LIPID MAPS Proteome Database (LMP011783). Gene ID 406829. UniProt Q803W3.

Synonyms: mlstd2; fc22d12; zgc:55416; wu:fc22d12
GO function: fatty-acyl-CoA reductase (alcohol-forming) activity (IEA)
Domains: Fatty acyl-CoA reductase; Male sterility, NAD-binding; NAD(P)-binding domain